BATF (Homo sapiens): relations recorded in Comparative Toxicogenomics Database
This database curates links between chemicals and genes. Its gene-to-gene pairs are inferred by rule, often only because both genes are linked to the same chemical, so the cited papers may not show a direct effect.

BATF is affected by 2,3,7,8-tetrachlorodibenzodioxine [PMID 22903824]; CGP 52608 [PMID 28238834]; N(alpha)-methyl-L-tryptophan [PMID 31054353]; Selenium [PMID 19244175]; Vincristine [PMID 23649840]; Vitamin E [PMID 19244175]; aflatoxin B1 [PMID 27153756]; all-trans-retinoic acid [PMID 33167477]; benzo[a]pyrene [PMID 21871943, 22316170, 27901495]; clodronic acid [PMID 25596134]; copper(II) sulfate [PMID 19549813]; cyclosporin A [PMID 25562108]; cylindrospermopsin [PMID 24921660]; nickel atom [PMID 24768652, 25583101]; ozone [PMID 23033980]; protein kinase inhibitor [PMID 28003376]; silicon dioxide [PMID 23806026]; urethane [PMID 28818685]; valproic acid [PMID 29154799].
BATF is in a complex with RORA.